CzrA regulon
Geobacillus kaustophilus HTA426, RegPrecise 3

Biological process: Zinc resistance; Nickel resistance; Copper resistance; Cobalt resistance; Cadmium resistance
Effector: Zinc ion, (Zn2+); Silver ion, (Ag+); Nickel ion, (Ni2+); Copper ion, (Cu2+); Cobalt ion, (Co2+); Cadmium, ion (Cd2+)
Regulator family: ArsR
Regulator locus tag: GK0580, GK1406
Regulog: CzrA - Bacillales
Regulator type: Transcription factor
Regulation mode: repressor
Size: 5 genes in 2 operons
Method: comparative genomics reconstruction; positions are relative to the first gene's start codon

Regulated operons:
Operon czrA-czcD
  Site: TATATGAACAAATGCTCATATA at -43 (score 7.1)
  czrA (GK1406): Transcriptional repressor of multiple metal-sensing, ArsR family
  czcD (GK1407): Cation diffusion facilitator family transporter
Operon czrA-czcD-czcO
  Site: CATATGAACATATGCTCATATA at -48 (score 7)
  czrA (GK0580): Transcriptional repressor of multiple metal-sensing, ArsR family
  czcD (GK0581): Cation diffusion facilitator family transporter
  czcO (GK0582): CzcD accessory protein (oxidoreductase)
